# RPS4X
Organism: Homo sapiens
Identifier: P62701
Protein name: Small ribosomal subunit protein eS4, X isoform

Regulation collected from pathway and interaction resources:
- MAP3K1 (Mitogen-activated protein kinase kinase kinase 1) acts on RPS4X [PhosphoPoint, SPIKE; PMID 14743216, 17145710]
- MAP3K14 (Mitogen-activated protein kinase kinase kinase 14) acts on RPS4X [PhosphoPoint, SPIKE; PMID 14743216, 17145710]
- Signalling regulators without a cited paper, each activates RPS4X: EIF1, EIF1AX, EIF2S2, EIF5, EIF5B, EIF6, RPS6KB1 [Wang]
- AR (Androgen receptor) regulates transcription of RPS4X [HTRIdb; PMID 20610535]
- Transcription factors without a cited paper, each regulates transcription of RPS4X: E2F4 [PAZAR, RegNetwork, TRED, DoRothEA confidence A]
- Binding partners, no direction known: HNRNPH3 [HPRD, SPIKE; PMID 16169070]; MCM2 [HPRD, SPIKE; PMID 16169070]; RPS11 [HINT, Wang; PMID 23636399, 25901680, 26155016, 27665925, 28723557, 28732596, 29143818, 29401259, 29875412, 31080011, 31160784, 32268098, 32680882, 32687489, 32744497, 32883864, 32908316, 32995777, 33009412, 33208940, 33289941, 33908345, 34516797, 35271311, 35489072, 35732735, 36259929, 36321656, 36951107, 37020024, 37733586, 37802027, 37992713, 38227611, 38287194, 38641729, 6188845]; RPS16 [HINT, Wang; PMID 35271311, 6188845]; RPS2 [HINT, Wang; PMID 31160784, 6188845]; RPS24 [HINT, Wang; PMID 23636399, 25901680, 26155016, 27665925, 28723557, 28732596, 29143818, 29401259, 29875412, 31080011, 31160784, 32268098, 32680882, 32687489, 32744497, 32883864, 32908316, 32995777, 33009412, 33208940, 33289941, 33908345, 34516797, 35489072, 35732735, 36259929, 36302773, 36321656, 36951107, 37020024, 37733586, 37802027, 37992713, 38227611, 38287194, 38641729]; RPS6 [HINT, Wang; PMID 23636399, 25901680, 26155016, 27665925, 28723557, 28732596, 29143818, 29401259, 29875412, 31080011, 31160784, 32268098, 32680882, 32687489, 32744497, 32883864, 32908316, 32995777, 33009412, 33208940, 33289941, 33908345, 34516797, 35489072, 35732735, 36259929, 36302773, 36321656, 36951107, 37020024, 37733586, 37802027, 37992713, 38227611, 38287194, 38641729, 6188845]; RPS8 [HINT, Wang; PMID 23636399, 29401259, 6188845]; RPS9 [HINT, Wang; PMID 23636399, 25901680, 26155016, 27665925, 28723557, 28732596, 29143818, 29401259, 29875412, 31080011, 31160784, 32268098, 32680882, 32687489, 32744497, 32883864, 32908316, 32995777, 33009412, 33208940, 33289941, 33908345, 34516797, 35489072, 35732735, 36259929, 36321656, 36951107, 37020024, 37733586, 37802027, 37992713, 38227611, 38287194, 38641729, 6188845]

Intercellular roles and location: ecm, intracellular